MNXR195286: reaction in the MetaNetX namespace

Reaction: Protein-DNA complex = SRE-CaERG2-DNA + CaUpc2
Not balanced or not checked.
Compounds:
- Protein-DNA complex (MNXM1100130; sabiorkM:30865)
- SRE-CaERG2-DNA (MNXM1137562; sabiorkM:32403)
- CaUpc2 (MNXM1137563; sabiorkM:32404)

The same reaction in each source database:
- SABIO-RK 15925: SRE-CaERG2-DNA + CaUpc2 = Protein-DNA complex
